Pathway figure: New signaling network for melanoma
Paper: A new 12-gene diagnostic biomarker signature of melanoma revealed by integrated microarray analysis. Wanting Liu, et al. Peerj. 2013;1:e49. PMC3628745, Figure 2
Possible Homo sapiens genes, matched automatically to the figure's text: CXCL13, KITLG, COL11A1, TNC, WNT4, EGFR, FGFR2, FGFR3, PTPRF, KIT, SRC, SHC4, NRAS, BRAF, CHP2, APC, MITF

Caption: A new signaling network for melanoma. The signaling network is based on the complex interactions of the 12 signature genes (labeled in red) and the 4 melanoma driver genes (BRAF, cKit, NRAS, MITF) in 3 signaling pathways (MAPK, Ca2+ and WNT). Nine of these 12 genes (i.e., EGFR, FGFR2, FGFR3, IL8, PTPRF, CXCL13, TNC, COL11A1, and SHC4) closely interact with three driver genes (NRAS, BRAF, and MITF) in the MAPK signaling pathway: the remaining 3 genes include WNT4, PPP2R2C and CHP2, which also play important roles in WNT and Ca2+signaling pathways.
